# 10-Hydroxydecanoic acid
KEGG compound C02774
Also called: 10-Hydroxydecanoate

Properties:
  Formula: C10H20O3
  Exact mass: 188.1412
  Mol weight: 188.26

Reactions:
  10-Hydroxydecanoic acid + NAD+ <=> 10-Oxodecanoate + NADH + H+ (R03886, EC 1.1.1.66)

Classification:
  Lipids > FA  Fatty acyls > FA01 Fatty Acids and Conjugates > FA0105 Hydroxy fatty acids

Cross-references:
  CAS: 1679-53-4
  PubChem: 5726
  ChEBI: 17409
  LIPIDMAPS: LMFA01050033
  NIKKAJI: J195.322B
